# CSK
Organism: Homo sapiens

Complexes listed under this subunit:
- CSK x4 [PDB; PDB:1csk]
- c-Src-Muc1 complex: MUC1, CSK [Compleat; PMID 15897873]